Organism: Mus musculus
Assembly: Heterodimer

Components:
Serpine1 (Plasminogen activator inhibitor 1, UniProt P22777), 1 copy
Vtn (Vitronectin, UniProt P29788), 1 copy

Evidence: biological system reconstruction evidence based on orthology evidence used in manual assertion (ECO:0005544)
References: PMID 10821827, PMID 12808446, PMID 21837240

Complex: Vitronectin-PAI-1 complex
Complex Portal accession: CPX-492
Also called: Vn-PAI-1 complex; plasminogen activator inhibitor type-1-vitronectin complex

Regulates the activity of the plasminogen activation system, an extracellular proteolytic cascade. Vitronectin binding extends the lifetime of active Pai-1, by slowing its transition to an inactive latent form, thus directly influencing angiogenesis and affecting cell adhesion and motility. Inhibits fibrinolysis, the breakdown of the fibrin clot which is the product of coagulation, transition to the inactive latent form.

Properties: The NH2 terminal somatomedin B domain of Vitronectin binds across the E and F helices of Pai-1. The binding slows the transition of Pai-1 to the latent form by blocking the movements of strands 1 and 2 of the main beta-sheet into the gap between E and F helices. The complex may associate into higher order complexes, driven by self-association of Vtn.

Gene Ontology: peptidase inhibitor activity (GO:0030414); negative regulation of fibrinolysis (GO:0051918); peptidase inhibitor complex (GO:1904090); extracellular matrix structural constituent (GO:0005201); extracellular matrix (GO:0031012)